An enzyme

Reaction
- cis-4-hydroxycyclohexane-1-carboxylate + NAD+ = 4-oxocyclohexane-1-carboxylate + NADH + H+

Reactions in KEGG
- cis-4-Hydroxycyclohexane-1-carboxylate + NAD+ <=> 4-Oxocyclohexanecarboxylate + NADH + H+ (R13283)

Substrates
- cis-4-hydroxycyclohexane-1-carboxylate; NAD+

Products
- 4-oxocyclohexane-1-carboxylate; NADH; H+

Pathways
- Benzoate degradation (map00362)
- Microbial metabolism in diverse environments (map01120)

The enzyme described above: cis-4-hydroxycyclohexanecarboxylate dehydrogenase
EC 1.1.1.438
Class: Oxidoreductases > Acting on the CH-OH group of donors > With NAD+ or NADP+ as acceptor
Systematic name: cis-4-hydroxycyclohexane-1-carboxylate:NAD+ 4-oxidoreductase
Also called: chcB2 (gene name)

Comment
- The enzyme from Corynebacterium cyclohexanicum is highly specific for the cis-4-hydroxy derivative. cf. EC 1.1.1.226, trans-4-hydroxycyclohexanecarboxylate dehydrogenase.

Orthologs
- cis-4-hydroxycyclohexanecarboxylate dehydrogenase (chcB2, K27499)

History
- EC 1.1.1.438 created 2024

References
- Yamamoto T et al. Identification and characterization of a chc gene cluster responsible for the aromatization pathway of cyclohexanecarboxylate degradation in Sinomonas cyclohexanicum ATCC 51369. J Biosci Bioeng 132:621-629 (2021) PMID:34583900
